Source: MetaCyc pathway diagram

Processes:
1. GDP-β-L-galactose + α-D-glucopyranose 1-phosphate => β-L-galactose 1-phosphate + GDP-α-D-glucose
   catalysed by: GDP-L-galactose phosphorylase
2. GDP-α-D-glucose => GDP-α-D-mannose
3. GDP-α-D-mannose <=> GDP-β-L-galactose
   catalysed by: GDP-D-mannose-3,5-epimerase (needs or is activated by NAD+, NADP+) (inhibited by L-ascorbate, GDP-α-D-glucose, GDP-L-fucose, L-galactono-1,4-lactone, GDP, NADH, NADPH); GDP-mannose 3,5-epimerase 1 (needs or is activated by NADP+, NAD+) (inhibited by GDP)

This is the pathway extended VTC2 cycle

Identifier: PWY4FS-13
